Relations of Homo sapiens AP4B1-AS1 in Comparative Toxicogenomics Database, through Pathway Commons

AP4B1-AS1 is affected by Aflatoxin B2 alpha [PMID 30157460].